Organism: Mus musculus

Ligands in cell-cell communication lists:
1. Agt (Angiotensinogen): listed by NicheNet v1; predicted
2. Avp (Vasopressin-neurophysin 2-copeptin): listed by NicheNet v1; predicted
3. Cck (Cholecystokinin): listed by NicheNet v1; predicted
4. Docosahexaenoic acid: listed by MEBOCOST; metabolite receptor
5. Edn1 (Endothelin-1): listed by NicheNet v1; predicted
6. Edn2 (Endothelin-2): listed by NicheNet v1; predicted
7. Edn3 (Endothelin-3): listed by NicheNet v1; predicted
8. F2 (Prothrombin): listed by NicheNet v1; predicted
9. Gast (Gastrin): listed by NicheNet v1; predicted
10. Gcg (Pro-glucagon): listed by NicheNet v1; predicted
11. Ghrl (Appetite-regulating hormone): listed by NicheNet v1; predicted
12. Gnrh1 (Progonadoliberin-1): listed by NicheNet v1; predicted
13. Grp (Gastrin-releasing peptide): listed by NicheNet v1; predicted
14. Hcrt (Hypocretin neuropeptide precursor): listed by NicheNet v1; predicted
15. Myristic acid: listed by MEBOCOST; metabolite receptor
16. Nmb (Neuromedin-B): listed by NicheNet v1; predicted
17. Npff (Pro-FMRFamide-related neuropeptide FF): listed by NicheNet v1; predicted
18. Nts (Neurotensin/neuromedin N): listed by NicheNet v1; predicted
19. Oleic acid: listed by MEBOCOST; metabolite receptor
20. Oxt (Oxytocin-neurophysin 1): listed by NicheNet v1; predicted
21. Pmch (Pro-MCH): listed by NicheNet v1; predicted
22. Prok1 (Prokineticin-1): listed by NicheNet v1; predicted
23. Qrfp (Orexigenic neuropeptide QRFP): listed by NicheNet v1; predicted
24. Saa1 (Serum amyloid A-1 protein): listed by NicheNet v1; predicted
25. Trh (Pro-thyrotropin-releasing hormone): listed by NicheNet v1; predicted
26. Uts2 (Urotensin-2): listed by NicheNet v1; predicted
27. Uts2b (Urotensin-2B): listed by NicheNet v1; predicted
28. Xcl1 (Lymphotactin): listed by NicheNet v1; predicted
29. alpha-Linolenic acid: listed by MEBOCOST; metabolite receptor

Receptor: Ffar1
Protein name: Free fatty acid receptor 1